Lentinan protects against pancreatic B‐cell failure in chronic ethanol consumption‐induced diabetic mice via enhancing B‐cell antioxidant capacity
Lentinan protects against pancreatic β‐cell failure in chronic ethanol consumption‐induced diabetic mice via enhancing β‐cell antioxidant capacity. Tijun Wu, et al. J Cell Mol Med. 2021 Jul;25(13):6161-6173. PMC8256364, F7

Model of Lentinan‐mediated activation of Nrf‐2/ARE antioxidant pathway in chronic ethanol consumption‐instigated pancreatic β‐cell oxidative stress. Chronic ethanol intake leads to diminished Nrf‐2 expression and its nuclear transcriptional regulation activity (probably due to increased Keap1 activity that degrades Nrf‐2), which induces insufficient antioxidant enzymes activities, ROS accumulation, oxidative stress, and ultimately impaired insulin secretion and β‐cell apoptosis. Lentinan stabilizes both cytoplasmic and nuclear Nrf‐2 expression and conquers ethanol‐instigated β‐cell oxidative stress, thereby improving glucose metabolism and glucose response in chronic ethanol consumption‐induced diabetes

Candidate Mus musculus genes, from OCR of the figure and alias matching: Nfe2l2, 106821731, Keap1, bh, oh
